EC 2.4.2.28: S-methyl-5'-thioadenosine phosphorylase (BRENDA) (part 5 of 7)
Reaction: S-methyl-5'-thioadenosine + phosphate = adenine + S-methyl-5-thio-alpha-D-ribose 1-phosphate

Function:
- malfunction (enzyme knockdown both genetically and pharmacologically, blocks androgen sensitive prostate cancer growth in vivo); Homo sapiens [Bistulfi 2016]
- malfunction (mice homozygous for a MTAP null allele (MtaplacZ) have an embryonic lethal phenotype dying around day 8 postconception. Mtap/MtaplacZ heterozygotes are born at Mendelian frequencies and appear indistinguishable from wild-type mice during the first year of life, but tend to die prematurely with a median survival of 585 days. These animals have greatly enlarged spleens, altered thymic histology, and lymphocytic infiltration of their livers, consistent with lymphoma); Mus musculus [Kadariya 2009]
- malfunction (none of MTAN deletion mutants interact with calcineurin B-like 3); Arabidopsis thaliana [Oh 2008]
- malfunction (there is increased deoxyadenosine sensitivity in Trypanosoma brucei methylthioadenosine phosphorylase knockdown cells); Trypanosoma brucei [Vodnala 2016]
- metabolism (a rate-limiting enzyme in the methionine salvage pathway); Homo sapiens [Amano 2022]
- metabolism (the enzyme is part of the purine pathway salvage); Schistosoma mansoni [Torini 2016]
- physiological function (MTAN is involved in pollen development); Arabidopsis thaliana [Oh 2008]
- physiological function (MTAP substrates protect MTAP-positive cells from toxicity of adenine analogs 2,6-diaminopurine, 6-methylpurine, and 2-fluoroadenine and clinical cancer drugs 5-fluorouracil or 6-thioguanine. Adenine analog plus 5'-methylthioadenosine, kills MTAP-negative A549 lung tumor cells, while MTAP-positive human fibroblasts are protected, whereas in co-cultures of the breast tumor cell line, MCF-7, and HF cells, MCF-7 is inhibited or killed, while HF cells proliferate robustly); Homo sapiens [Lubin 2009]
- physiological function (Mtap is essential during embryogenesis. Mtap is a tumor suppressor gene independent of CDKN2A and ARF); Mus musculus [Kadariya 2009]
- physiological function (role of MTAN in quorum sensing); Vibrio harveyi [Gutierrez 2009]
- physiological function (the enzyme is associated with coronary artery disease risk in a Chinese Han population); Homo sapiens [Lv 2013]
- physiological function (the enzyme plays a role in the oncogenesis of oral squamous cell carcinoma); Homo sapiens [Amano 2022]
- physiological function (the enzyme protects Trypanosoma brucei from the antitrypanosomal effect of deoxyadenosine); Trypanosoma brucei [Vodnala 2016]

Expression:
- down-regulated (loss of MTAP expression is significantly correlated with loss of CDKN2A); Homo sapiens [Sommer 2010]
- down-regulated (lymphoma-infiltrated tissues tend to have reduced levels of Mtap mRNA and MTAP protein in addition to unaltered levels of methyldeoxycytidine. Loss of MTAP expression is independent from loss of CDKN2A expression); Mus musculus [Kadariya 2009]
- down-regulated (the enzyme is downregulated in chronic liver disease); Homo sapiens [Czech 2013]
- up-regulated (the enzyme expression is increased in oral squamous cell carcinoma); Homo sapiens [Amano 2022]

Localisation:
- localized at the plasma membrane, in the cytoplasm and in the nucleus of transgenic tobacco plants. Abundant in the membrane structure and weak in the cytoplasm of onion epidermal cells; Arabidopsis thaliana [Oh 2008]
- cytoplasm; Homo sapiens [Amano 2022]
- cytoplasm (cytoplasmic MTAP is not detectable in 39% of chordomas); Homo sapiens [Sommer 2010]
- cytosol; Rattus norvegicus, Saccharolobus solfataricus [Pegg 1969, Garbers 1978, Cacciapuoti 1992, Cacciapuoti 1994]
- cytosol (exclusively); Saccharolobus solfataricus [Cacciapuoti 1994]
- nucleus; Homo sapiens [Amano 2022]

Source tissue:
- A549 cells and MCF-7 cells are MTAP-negative cells; Homo sapiens [Lubin 2009]
- MTAP expression analysis; Homo sapiens [Karikari 2005]
- RRK081 cells, heterozygous for the MtaplacZ allele; Mus musculus [Kadariya 2009]
- enzyme defect is associated with but not responsible for methionine-dependent tumor cell growth; Homo sapiens [Tang 2000]
- enzyme deficiency in malignant cells, partial or total deletions in the gene of leukemia cell lines of patients with T-cell acute lymphoblastic leukemia; Homo sapiens [Nobori 1996]
- enzyme is deficient in patients with T-cell acute lymphoblastic leukemia, no activity in enzyme-deficient CEM cells; Homo sapiens [Yu 1997]
- immunohistochemical enzyme expression analysis in tumor tissues, overview; Homo sapiens [Wild 2006]
- no expression in MCF-7, A-549, or U-87 cells; Homo sapiens [Basu 2007]
- strongly reduced expression in all melanoma cell lines due to promotor hypermethylation, no enzyme content and expression in melanoma cell line HTZ19d; Homo sapiens [Behrmann 2003]
- wide tissue distribution; Rattus norvegicus [Garbers 1978]
- adenosquamous carcinoma cell; Homo sapiens [Watanabe 2008]
- biliary duct; Homo sapiens [Karikari 2005]
- BJ cell; Homo sapiens [Basu 2007]
- blood; Homo sapiens [Lv 2013]
- bone cancer cell (MTAP is not detectable in 39% of chordomas); Homo sapiens [Sommer 2010]
- BPH-1 cell; Homo sapiens [Bistulfi 2016]
- brain; Homo sapiens [Bistulfi 2016]
- Caki-1 cell; Homo sapiens [Parker 2005]
- Cal27 cell; Homo sapiens [Basu 2007]
- cauline leaf; Arabidopsis thaliana [Oh 2008]
- CCRF S-180 II cell; Mus musculus [Savarese 1990, Savarese 1981]
- cochlea; Homo sapiens [Williamson 2007]
- CWR-R1 cell; Homo sapiens [Bistulfi 2016]
- DHL-9 cell (diffuse histiocytic lymphoma cell line, possesses no enzyme activity, but intact gene); Homo sapiens [Kadariya 2002]
- DU-145 cell; Homo sapiens [Bistulfi 2016]
- embryo; Mus musculus [Kadariya 2009]
- FaDu cell; Homo sapiens [Basu 2007]
- flower (highest level); Arabidopsis thaliana [Oh 2008]
- G-292 cell; Homo sapiens [Miyazaki 2007]
- GM02037 cell; Homo sapiens [Basu 2007]
- heart (left ventricular specimen); Homo sapiens, Rattus norvegicus, Sus scrofa [Slominska 2000]
- heart (low activity); Rattus norvegicus [Garbers 1978]
- HeLa cell; Homo sapiens [Tang 2000]
- hematopoietic stem cell (and progenitor cells); Homo sapiens [Yu 1997]
- Hep-G2 cell; Homo sapiens [Fernandez-Irigoyen 2008]
- hepatic stellate cell (high expression in activated hepatic stellate cells); Homo sapiens [Czech 2013]
- hepatocyte; Homo sapiens [Czech 2013]
- HMB-2 cell (cell line derived from metastases of malignant melanomas); Homo sapiens [Behrmann 2003]
- HNSCC cell; Homo sapiens [Basu 2007]
- HOS cell; Homo sapiens [Miyazaki 2007]
- J-82 cell (tumor-derived cell line, bladder carcinoma); Homo sapiens [Tang 2000]
- KHOS cell; Homo sapiens [Miyazaki 2007]
- kidney; Rattus norvegicus [Garbers 1978]
- LAPC-4 cell; Homo sapiens [Bistulfi 2016]
- liver; Rattus norvegicus, Homo sapiens, Bos taurus, Mus musculus [Garbers 1978, Toorchen 1991, Ferro 1979, Della Ragione 1990, Fabianowska-Majewska 1994, Fernandez-Irigoyen 2008]
- LNCaP cell; Homo sapiens [Bistulfi 2016]
- LNCaP-C4-2 cell; Homo sapiens [Bistulfi 2016]
- lung; Rattus norvegicus [Garbers 1978]
- lung adenocarcinoma cell; Homo sapiens [Watanabe 2008]
- lymph node; Homo sapiens [Wild 2006]
- lymphocyte (peripheral blood); Homo sapiens [White 1982]
- lymphoma cell; Homo sapiens, Mus musculus [Wild 2006, Kadariya 2009]
- lymphoma cell line (diffuse, histiocytic); Homo sapiens [Kadariya 2002]
- MCF-7 cell; Homo sapiens [Basu 2007]
- Mel Ei cell (cell line derived from primary cutaneous melanoma); Homo sapiens [Behrmann 2003]
- Mel Im cell (cell line derived from metastases of malignant melanomas); Homo sapiens [Behrmann 2003]
- Mel Ju cell (cell line derived from metastases of malignant melanomas); Homo sapiens [Behrmann 2003]
- Mel Wei cell (cell line derived from primary cutaneous melanoma); Homo sapiens [Behrmann 2003]
- Mel-HO cell (cell line derived from primary cutaneous melanoma); Homo sapiens [Behrmann 2003]
- Mel-HO cell (low content); Homo sapiens [Behrmann 2003]
- MEL-JUSO cell (cell line derived from primary cutaneous melanoma); Homo sapiens [Behrmann 2003]
- MEL-JUSO cell (low content); Homo sapiens [Behrmann 2003]
- melanocyte (primary); Homo sapiens [Behrmann 2003]
- melanoma cell; Homo sapiens [Wild 2006]
- melanoma cell (MTAP expression analysis); Homo sapiens [Wild 2006]
- melanoma cell (reduced activity due to hypermethylation of the promotor); Homo sapiens [Behrmann 2003]
- melanoma cell line (SK-Ml-28 cell line derived from metastases of malignant melanomas); Homo sapiens [Behrmann 2003]
- MG-63 cell; Homo sapiens [Miyazaki 2007]
- ML-1 cell; Homo sapiens [Lubin 2009]
- MOLT-4 cell; Homo sapiens [Yu 1997]
- mononuclear cell; Homo sapiens [Nobori 1996]
- MRC-5 cell (lung fibroblast cell line); Homo sapiens [Tang 2000]
- oral squamous cell carcinoma cell; Homo sapiens [Amano 2022]
- oral squamous epithelium (low expression); Homo sapiens [Amano 2022]
- osteosarcoma cell (decreased or no expression); Homo sapiens [Miyazaki 2007]
- P69 cell; Homo sapiens [Bistulfi 2016]
- PC-3 cell; Homo sapiens [Bistulfi 2016]
- peripheral blood; Homo sapiens [White 1982, Nobori 1996, Yu 1997]
- peripheral blood mononuclear cell (CD34+ erythroid burst-forming unit, granulocyte/monocyte colony-forming unit, granulocyte/erythrocyte/macrophage/megakaryocyte colony-forming unit progenitors and primitive high proliferative potential colony-forming cells in the purified CD34+ cells are cultured); Homo sapiens [Yu 1997]
- pilocytic astrocytoma cell; Homo sapiens [Becker 2015]
- placenta; Homo sapiens [Della Ragione 1986]
- promastigote; Leishmania donovani [Koszalka 1986]
- prostate cancer cell; Homo sapiens [Bistulfi 2016]
- prostate epithelium cell line; Homo sapiens [Bistulfi 2016]
- prostate gland; Rattus norvegicus, Homo sapiens [Pegg 1969, Zappia 1978, Bistulfi 2016]
- RAJI cell (tumor-derived cell line, Burkitt's lymphoma); Homo sapiens [Tang 2000]
- root; Arabidopsis thaliana [Oh 2008]
- rosette leaf; Arabidopsis thaliana [Oh 2008]
- RWPE-2 cell; Homo sapiens [Bistulfi 2016]
- SAOS-2 cell; Homo sapiens [Miyazaki 2007]
- SK-HEP-1 cell; Homo sapiens [Fernandez-Irigoyen 2008]
- SK-N-SH cell (tumor-derived cell line, neuroblastoma); Homo sapiens [Tang 2000]
- skin; Homo sapiens [Wild 2006, Alhebshi 2008]
- skin fibroblast (HF cell); Homo sapiens [Lubin 2009]
- skin fibroblast cell line (FC1010 skin fibroblast cell line); Homo sapiens [Tang 2000]
- spleen; Rattus norvegicus [Garbers 1978, Lee 1993]
- squamous cell carcinoma cell; Homo sapiens [Watanabe 2008]
- stem; Arabidopsis thaliana [Oh 2008]
- testis; Rattus norvegicus, Homo sapiens [Garbers 1978, Bistulfi 2016]
- U2-OS cell; Homo sapiens [Miyazaki 2007]
- WPE-int cell; Homo sapiens [Bistulfi 2016]

Variants:
- cell line DHL-9 contains a promotor sequence with a deletion of 14 bases, the deletion mutant allele is widespread throughout the japanese population and not responsible for the enzyme deficiency in this cell line; Homo sapiens [Kadariya 2002]
- knockdown of Mtap protein by RNA interference in L-alanosine-resistant HuCCT1 cells conferred sensitivity to this agent, L-alanosine shows robust growth inhibition in MTAP-negative biliary cancer cell lines CAK-1 and GBD-1 accompanied by striking depletion of intracellular ATP and failure to rescue this depletion via addition of exogenous methylthioadenosine, overview; Homo sapiens [Karikari 2005]
- melanoma cell line HTZ19d is a deletion mutant without enzyme expression and activity; Homo sapiens [Behrmann 2003]
- A15M (the mutant shows 14.5% catalytic efficiency compared to the wild type enzyme); Brucella melitensis [Kang 2014]
- C136S (mutant is insensitive to oxidative inhibition); Homo sapiens, Mus musculus [Fernandez-Irigoyen 2008]
- C223S (mutant is insensitive to oxidative inhibition); Homo sapiens, Mus musculus [Fernandez-Irigoyen 2008]
- C259S/C261S (in contrast wo wild-type C262S and C259S/C261S mutants show complete thermal denaturation curves with sigmoidal transitions centered at 102°C and 99°C respectively. Under reducing conditions these values decrease by 4°C and 8°C respectively, highlighting the important role exerted by the CXC disulfide on enzyme thermostability. The double mutant (the mutant lacking the structural CXC motif), has more impact on the thermostability of SsMTAPII than the single mutant); Saccharolobus solfataricus [Cacciapuoti 2012]
- C259S/C261S (mutant enzyme shows thermophilic and thermostable features significantly lower than those of the wild-type enzyme); Saccharolobus solfataricus [Cacciapuoti 2005]
- C259S/C261S (mutation significantly reduces the optimal temperature for the catalytic activity. Strong destabilization for the folded structure of the enzyme, as inferred from the temperature for half inactivation, which decreases from 112°C (wild-type) to 102°C. Specific activity is similar to the activity of the wild-type enzyme); Saccharolobus solfataricus [Bagarolo 2015]
- C259S/C261S/C262S (mutation significantly reduces the optimal temperature for the catalytic activity. Strong destabilization for the folded structure of the enzyme, as inferred from the temperature for half inactivation, which decreases from 112°C (wild-type) to 91°C. Specific activity is similar to the activity of the wild-type enzyme); Saccharolobus solfataricus [Bagarolo 2015]
- C259S/C261S/C262S/C200S/C205S (mutation significantly reduces the optimal temperature for the catalytic activity. Strong destabilization for the folded structure of the enzyme, as inferred from the temperature for half inactivation, which decreases from 112°C (wild-type) to 73°C. Specific activity is similar to the activity of the wild-type enzyme); Saccharolobus solfataricus [Bagarolo 2015]
- C259S/C261S/C262S/C200S/C205S/C138S (mutation significantly reduces the optimal temperature for the catalytic activity. Strong destabilization for the folded structure of the enzyme, as inferred from the temperature for half inactivation, which decreases from 112°C (wild-type) to 78°C. Specific activity is similar to the activity of the wild-type enzyme); Saccharolobus solfataricus [Bagarolo 2015]
- C259S/C261S/C262S/C200S/C205S/C138S/C164S (mutation significantly reduces the optimal temperature for the catalytic activity. Strong destabilization for the folded structure of the enzyme, as inferred from the temperature for half inactivation, which decreases from 112°C (wild-type) to 73°C. Specific activity is similar to the activity of the wild-type enzyme); Saccharolobus solfataricus [Bagarolo 2015]
- C262S (in contrast wo wild-type C262S and C259S/C261S mutants show complete thermal denaturation curves with sigmoidal transitions centered at 102°C and 99°C respectively. Under reducing conditions these values decrease by 4°C and 8°C respectively, highlighting the important role exerted by the CXC disulfide on enzyme thermostability); Saccharolobus solfataricus [Cacciapuoti 2012]
- C262S (mutant enzyme shows thermophilic and thermostable features significantly lower than those of the wild-type enzyme); Saccharolobus solfataricus [Cacciapuoti 2005]
- C262S (mutation significantly reduces the optimal temperature for the catalytic activity. Strong destabilization for the folded structure of the enzyme, as inferred from the temperature for half inactivation, which decreases from 112°C (wild-type) to 106°C. Specific activity is similar to the activity of the wild-type enzyme); Saccharolobus solfataricus [Bagarolo 2015]
- D168A (the mutation completely abolishes activity); Brucella melitensis [Kang 2014]
- D168N (the mutation completely abolishes activity); Brucella melitensis [Kang 2014]
- E145A (the mutation completely abolishes activity); Brucella melitensis [Kang 2014]
- E145Q (the mutation completely abolishes activity); Brucella melitensis [Kang 2014]
- E18A (the mutation completely abolishes activity); Brucella melitensis [Kang 2014]
- E18Q (the mutation completely abolishes activity); Brucella melitensis [Kang 2014]
- F135L (can reduce steric hindrance at the end of the 5'-alkylthio binding subsite, so that longer 5'-substituents may be accommodated more easily in the MTAN2 active site); Arabidopsis thaliana [Siu 2008]
- F148L (can reduce steric hindrance at the end of the 5'-alkylthio binding subsite); Arabidopsis thaliana [Siu 2008]
- I132V (no significant structural change); Arabidopsis thaliana [Siu 2008]
- I145V (no significant structural change); Arabidopsis thaliana [Siu 2008]
- L168M (has a more extended side chain, may affect the binding of ligands at the 5'-alkylthio position); Arabidopsis thaliana [Siu 2008]
- L181M (has a more extended side chain, may affect the binding of ligands at the 5'-alkylthio position); Arabidopsis thaliana [Siu 2008]
- M144A (the mutant shows 0.4% catalytic efficiency compared to the wild type enzyme); Brucella melitensis [Kang 2014]
- medicine (the enzyme is a therapeutic target for prostate cancer); Homo sapiens [Bistulfi 2016]
- N87T (the mutant shows reduced catalytic efficiency compared to the wild type enzyme); Schistosoma mansoni [Torini 2016]
- Q289L (the mutant shows reduced catalytic efficiency compared to the wild type enzyme); Schistosoma mansoni [Torini 2016]
- R164A (the mutant shows 15% catalytic efficiency compared to the wild type enzyme); Brucella melitensis [Kang 2014]
- R85A (the mutant shows 6.3% catalytic efficiency compared to the wild type enzyme); Brucella melitensis [Kang 2014]
- R85H (the mutant shows 7.1% catalytic efficiency compared to the wild type enzyme); Brucella melitensis [Kang 2014]
- S12T (the mutant shows reduced catalytic efficiency compared to the wild type enzyme); Schistosoma mansoni [Torini 2016]
- S12T/N87T (the mutant shows increased catalytic efficiencies with 5'-deoxy-5'-methylthioadenosine and 2'-deoxyadenosine and decreased catalytic efficiency with adenosine compared to the wild type enzyme); Schistosoma mansoni [Torini 2016]
- S12T/N87T/Q289L (the mutant shows reduced catalytic efficiency compared to the wild type enzyme); Schistosoma mansoni [Torini 2016]
- S167A (the mutant shows 3.3% catalytic efficiency compared to the wild type enzyme); Brucella melitensis [Kang 2014]
- V34A (the mutant shows 12.5% catalytic efficiency compared to the wild type enzyme); Brucella melitensis [Kang 2014]
- V34I (the mutant shows 13.9% catalytic efficiency compared to the wild type enzyme); Brucella melitensis [Kang 2014]
- V56I (natural polymorphism present in 7 of 9 melanoma cell lines, not in SK-Mel-28 and in HTZ19d); Homo sapiens [Behrmann 2003]
- W179A (the mutant shows 3.3% catalytic efficiency compared to the wild type enzyme); Brucella melitensis [Kang 2014]
- W179F (the mutant shows 2.0% catalytic efficiency compared to the wild type enzyme); Brucella melitensis [Kang 2014]
- Y134A (the mutant shows 8.1% catalytic efficiency compared to the wild type enzyme); Brucella melitensis [Kang 2014]
- Y134F (the mutant shows 0.6% catalytic efficiency compared to the wild type enzyme); Brucella melitensis [Kang 2014]

Subunits:
- base- and methylribose-binding sites; Homo sapiens [Appleby 1999]
- enzyme is formed by a trimer of dimers with three symmetric intersubunit disulfide bonds linking the dimers to one another, each monomer contains one active site, which is located near a dimer interface; Saccharolobus solfataricus [Appleby 2001]
- overall and active site structure, trimer of 3 identical subunits; Homo sapiens [Appleby 1999]
- presence of 6 disulfide bonds, organisation in 2 trimers; Saccharolobus solfataricus [Cacciapuoti 1994]
- secondary structure by circular dichroism spectra; Saccharolobus solfataricus [Cacciapuoti 1994]
- x * 26000, calculated from sequence; Saccharolobus solfataricus [Cacciapuoti 1996]
- x * 31000, SDS-PAGE; Homo sapiens [Bistulfi 2016]
- x * 32914, calculated from amino acid sequence; Schistosoma mansoni [Torini 2016]
- x * 33900, SDS-PAGE; Schistosoma mansoni [Torini 2016]
- x * 34000, SDS-PAGE; Trypanosoma brucei [Vodnala 2016]
- x * 40000, SDS-PAGE; Leishmania infantum [Abid 2017]
- dimer (2 * 30000, SDS-PAGE); Mycobacterium tuberculosis [Buckoreelall 2012]
- dimer (2 * 30300, SDS-PAGE); Homo sapiens [Toorchen 1991]
- dimer (2 * ?, SDS-PAGE); Rattus norvegicus [Lee 1993]
- dimer (crystallography); Escherichia coli, Arabidopsis thaliana [Siu 2008]
- dimer (gel filtration); Arabidopsis thaliana [Park 2009]
- hexamer; Saccharolobus solfataricus [Appleby 2001, Cacciapuoti 2012, Bagarolo 2015]
- hexamer (6 * 27000, SDS-PAGE); Saccharolobus solfataricus [Cacciapuoti 1994]
- hexamer (6 * 27000, recombinant enzyme, SDS-PAGE); Saccharolobus solfataricus [Cacciapuoti 1999]
- hexamer (6 * 27000, recombinant enzyme, crystal structure analysis); Saccharolobus solfataricus [Cacciapuoti 2001]
- hexamer (6 * 30000, SDS-PAGE); Pyrococcus furiosus, Saccharolobus solfataricus [Cacciapuoti 2003, Cacciapuoti 2005]
- hexamer (SsMTAP II is a hexamer formed from trimers packed face to face); Saccharolobus solfataricus [Zhang 2012]
- hexamer (dimer-of-trimers with one active site per monomer, crystallization data); Saccharolobus solfataricus [Zhang 2006]
- hexamer (hexamer formed from trimers packed face to face); Saccharolobus solfataricus [Zhang 2012]
- homotrimer; Homo sapiens [Guan 2013, Firestone 2017]
- homotrimer (3 * 30000, SDS-PAGE); uncultured bacterium [Bartasun 2013]
- homotrimer (3 * 32000, calculated from amino acid sequence); uncultured bacterium [Bartasun 2013]
- trimer (3 * 30000, recombinant enzyme, SDS-PAGE); Homo sapiens [Della Ragione 1996]
- trimer (3 * 32000, SDS-PAGE); Bos taurus [Della Ragione 1990]
- trimer (3 * 32500, SDS-PAGE with addition of 8 M urea and 1% 2-mercaptoethanol); Homo sapiens [Della Ragione 1986]

References:
[Pegg 1969] Pegg, A.E.; Williams-Ashman, H.G. Phosphate-stimulated breakdown of 5'-methylthioadenosine by rat ventral prostate (1969), Biochem. J., 115, 241-247.
[Garbers 1978] Garbers, D.L. Demonstration of 5'-methylthioadenosine phosphorylase activity in various rat tissues. Some properties of the enzyme from rat lung (1978), Biochim. Biophys. Acta, 523, 82-93.
[Lee 1993] Lee, S.H.; Cho, Y.D. Purification and properties of 5'-deoxy-5'methylthioadenosine phosphorylase from rat spleen (1993), Korean Biochem. J., 26, 433-439.
[Cacciapuoti 1992] Cacciapuoti, G.; Porcelli, M.; Bertoldo, C.; Zappia, V. Thermophilicity and thermostability of 5'-methylthioadenosine phosphorylase from Sulfolobus solfataricus (1992), Life Chem. Rep., 10, 75-81.
[Toorchen 1991] Toorchen, D.; Miller, R.L. Purification and characterization of 5'-deoxy-5'-methylthioadenosine (MTA) phosphorylase from human liver (1991), Biochem. Pharmacol., 41, 2023-2030.
[Savarese 1990] Savarese, T.M.; Harrington, S.; Nakamura, C.; Chen, Z.H.; Kumar, P.; Mikkilineni, A.; Abushanab, E.; Chu, S.H.; Parks, R.E. 5'-Deoxy-5'-methylthioadenosine phosphorylase. V. Acycloadenosine derivatives as inhibitors of the enzyme (1990), Biochem. Pharmacol., 40, 2465-2471.
[Koszalka 1986] Koszalka, G.W.; Krenitsky, T.A. 5'-Methyladenosine (MTA) phosphorylase from promastigotes of Leishmania donovani (1986), Adv. Exp. Med. Biol., 195B, 559-563.
[White 1982] White, M.W.; Vandenbark, A.A.; Barney, C.L.; Ferro, A.J. Structural analogs of 5'-methylthioadenosine as substrates and inhibitors of 5'-methylthioadenosine phosphorylase and as inhibitors of human lymphocyte transformation (1982), Biochem. Pharmacol., 31, 503-507.
[Savarese 1981] Savarese, T.M.; Crabtree, G.W.; Parks, R.E. 5'-Methylthioadenosine phosphorylase. I. Substrate activity of 5'-deoxyadenosine with the enzyme from Sarcoma 180 cells (1981), Biochem. Pharmacol., 30, 189-199.
[Zappia 1978] Zappia, V.; Oliva, A.; Cacciapuoti, G.; Galletti, P.; Mignucci, G.; Carteni-Farina, M. Substrate specificity of 5'-methylthioadenosine phosphorylase from human prostate (1978), Biochem. J., 175, 1043-1050.
[Ferro 1979] Ferro, A.J.; Wrobel, N.C.; Nicolette, J.A. 5-Methylthioribose 1-phosphate: a product of partially purified, rat liver 5'-methylthioadenosine phosphorylase activity (1979), Biochim. Biophys. Acta, 570, 65-73.
[Della Ragione 1986] Della Ragione, F.; Carteni-Farina, M.; Gragnaniello, V.; Schettino, M.I.; Zappia, V. Purification and characterization of 5'-deoxy-5'-methylthioadenosine phosphorylase from human placenta (1986), J. Biol. Chem., 261, 12324-12329.
[Della Ragione 1990] Della Ragione, F.; Oliva, A.; Gragnaniello, V.; Russo, G.L.; Palumbo, R.; Zappia, V. Physicochemical and immunological studies on mammalian 5'-deoxy-5'-methylthioadenosine phosphorylase (1990), J. Biol. Chem., 265, 6241-6246.
[Cacciapuoti 1994] Cacciapuoti, G.; Porcelli, M.; Bertoldo, C.; De Rosa, M.; Zappia, V. Purification and characterization of extremely thermophilic and thermostable 5'-methylthioadenosine phosphorylase from the archaeon Sulfolobus solfataricus. Purine nucleoside phosphorylase activity and evidence for intersubunit disulfide bonds (1994), J. Biol. Chem., 269, 24762-24769.
[Fabianowska-Majewska 1994] Fabianowska-Majewska, K.; Duley, J.; Fairbanks, L.; Simmonds, A.; Wasiak, T. Substrate specificity of methylthioadenosine phosphorylase from human liver (1994), Acta Biochim. Pol., 41, 391-395.
[Della Ragione 1996] Della Ragione, F.; Takabayashi, K.; Mastropietro, S.; Mercurio, C.; Oliva, A.; Russo, G.L.; Della Pietra, V.; Borriello, A.; Nobori, T.; et al. Purification and characterization of recombinant human 5'-methylthioadenosine phosphorylase: definite identification coding cDNA (1996), Biochem. Biophys. Res. Commun., 223, 514-519.
[Nobori 1996] Nobori, T.; Takabayashi, K.; Tran, P.; Orvis, L.; Batova, A.; Yu, A.L.; Carson, D.A. Genomic cloning of methylthioadenosine phosphorylase: a purine metabolic enzyme deficient in multiple different cancers (1996), Proc. Natl. Acad. Sci. USA, 93, 6203-6208.
[Yu 1997] Yu, J.; Batova, A.; Shao, L.e.; Carrera, C.J.; Yu, A.L. Presence of methylthioadenosine phosphorylase (MTAP) in hematopoietic stem/progenitor cells: its therapeutic implication for MTAP (-) malignancies (1997), Clin. Cancer Res., 3, 433-438.
[Cacciapuoti 1999] Cacciapuoti, G.; Fusco, S.; Caiazzo, N.; Zappia, V.; Porcelli, M. Heterologous expression of 5'-methylthioadenosine phosphorylase from the archaeon Sulfolobus solfataricus: characterization of the recombinant protein and involvement of disulfide bonds in thermophilicity and thermostability (1999), Protein Expr. Purif., 16, 125-135.
[Appleby 1999] Appleby, T.C.; Erion, M.D.; Ealick, S.E. The structure of human 5'-deoxy-5'-methylthioadenosine phosphorylase at 1.7 A resolution provides insights into substrate binding and catalysis (1999), Structure, 7, 629-641.
[Slominska 2000] Slominska, E.M.; Kalsi, K.K.; Yacoub, M.H.; Smolenski, R.T. The role of 5'-deoxy-5'-methyl thioadenosine phosphorylase in cardiac adenosine breakdown and adenine production (2000), Adv. Exp. Med. Biol., 486, 159-162.
[Tang 2000] Tang, B.; Li, Y.N.; Kruger, W.D. Defects in methylthioadenosine phosphorylase are associated with but not responsible for methionine-dependent tumor cell growth (2000), Cancer Res., 60, 5543-5547.
[Cacciapuoti 2001] Cacciapuoti, G.; Servillo, L.; Moretti, M.A.; Porcelli, M. Conformational changes and stabilization induced by phosphate binding to 5'-methylthioadenosine phosphorylase from the thermophilic archaeon Sulfolobus solfataricus (2001), Extremophiles, 5, 295-302.
[Appleby 2001] Appleby, T.C.; Mathews, I.I.; Porcelli, M.; Cacciapuoti, G.; Ealick, S.E. Three-dimensional structure of a hyperthermophilic 5'-deoxy-5'-methylthioadenosine phosphorylase from Sulfolobus solfataricus (2001), J. Biol. Chem., 276, 39232-39242.
[Cacciapuoti 2003] Cacciapuoti, G.; Bertoldo, C.; Brio, A.; Zappia, V.; Porcelli, M. Purification and characterization of 5'-methylthioadenosine phosphorylase from the hyperthermophilic archaeon Pyrococcus furiosus. Substrate specificity and primary structure analysis (2003), Extremophiles, 7, 159-168.
[Behrmann 2003] Behrmann, I.; Wallner, S.; Komyod, W.; Heinrich, P.C.; Schuierer, M.; Buettner, R.; Bosserhoff, A.K. Characterization of methylthioadenosin phosphorylase (MTAP) expression in malignant melanoma (2003), Am. J. Pathol., 163, 683-690.
[Kadariya 2002] Kadariya, Y.; Nishioka, J.; Nakatani, K.; Nakashima, K.; Nobori, T. Deletion of dinucleotide repeat (DELTA14 allele) in the methylthioadenosine phosphorylase (MTAP) promoter and the allelotype of MTAP promoter in the Japanese population (2002), Jpn. J. Cancer Res., 93, 369-373.
[Cacciapuoti 2005] Cacciapuoti, G.; Forte, S.; Moretti, M.A.; Brio, A.; Zappia, V.; Porcelli, M. A novel hyperthermostable 5'-deoxy-5'-methylthioadenosine phosphorylase from the archaeon Sulfolobus solfataricus (2005), FEBS J., 272, 1886-1899.
[Wild 2006] Wild, P.J.; Meyer, S.; Bataille, F.; Woenckhaus, M.; Ameres, M.; Vgt, T.; Landthaler, M.; Pauer, A.; Klinkhammer-Schalke, M.; Hofstaedter, F.; Bosserhoff, A.K. Tissue microarray analysis of methylthioadenosine phosphorylase protein expression in melanocytic skin tumors (2006), Arch. Dermatol., 142, 471-476.
[Karikari 2005] Karikari, C.A.; Mullendore, M.; Eshleman, J.R.; Argani, P.; Leoni, L.M.; Chattopadhyay, S.; Hidalgo, M.; Maitra, A. Homozygous deletions of methylthioadenosine phosphorylase in human biliary tract cancers (2005), Mol. Cancer Ther., 4, 1860-1866.
[Parker 2005] Parker, W.B.; Allan, P.W.; Ealick, S.E.; Sorscher, E.J.; Hassan, A.E.; Silamkoti, A.V.; Fowler, A.T.; Waud, W.R.; Secrist, J.A. Design and evaluation of 5-modified nucleoside analogs as prodrugs for an E. coli purine nucleoside phosphorylase mutant (2005), Nucleosides Nucleotides Nucleic Acids, 24, 387-392.
[Cacciapuoti 1996] Cacciapuoti, G.; Porcelli, M.; Bertoldo, C.; Fusco, S.; De Rosa, M.; Zappia, V. Extremely thermophilic and thermostable 5'-methylthioadenosine phosphorylase from the archaeon Sulfolobus solfataricus. Gene cloning and amino acid sequence determination. (1996), Eur. J. Biochem., 239, 632-637.
[Siu 2008] Siu, K.K.; Lee, J.E.; Sufrin, J.R.; Moffatt, B.A.; McMillan, M.; Cornell, K.A.; Isom, C.; Howell, P.L. Molecular determinants of substrate specificity in plant 5-methylthioadenosine nucleosidases (2008), J. Mol. Biol., 378, 112-128.
[Williamson 2007] Williamson, R.E.; Darrow, K.N.; Michaud, S.; Jacobs, J.S.; Jones, M.C.; Eberl, D.F.; Maas, R.L.; Liberman, M.C.; Morton, C.C. Methylthioadenosine phosphorylase (MTAP) in hearing: gene disruption by chromosomal rearrangement in a hearing impaired individual and model organism analysis (2007), Am. J. Med. Genet. A, 143A, 1630-1639.
[Alhebshi 2008] Alhebshi, H.M.; Pant, I.; Kaur, G.; Hashim, H.; Mabruk, M.J. Methylthioadenosine phosphorylase expression in cutaneous squamous cell carcinoma (2008), Asian Pac. J. Cancer Prev., 9, 291-294.
[Fernandez-Irigoyen 2008] Fernandez-Irigoyen, J.; Santamaria, M.; Sanchez-Quiles, V.; Latasa, M.U.; Santamaria, E.; Munoz, J.; Sanchez Del Pino, M.M.; Valero, M.L.; Prieto, J.; Avila, M.A.; Corrales, F.J. Redox regulation of methylthioadenosine phosphorylase in liver cells: molecular mechanism and functional implications (2008), Biochem. J., 411, 457-465.
[Miyazaki 2007] Miyazaki, S.; Nishioka, J.; Shiraishi, T.; Matsumine, A.; Uchida, A.; Nobori, T. Methylthioadenosine phosphorylase deficiency in Japanese osteosarcoma patients (2007), Int. J. Oncol., 31, 1069-1076.
[Basu 2007] Basu, I.; Cordovano, G.; Das, I.; Belbin, T.J.; Guha, C.; Schramm, V.L. A transition state analogue of 5-methylthioadenosine phosphorylase induces apoptosis in head and neck cancers (2007), J. Biol. Chem., 282, 21477-21486.
[Watanabe 2008] Watanabe, F.; Takao, M.; Inoue, K.; Nishioka, J.; Nobori, T.; Shiraishi, T.; Kaneda, M.; Sakai, T.; Yada, I.; Shimpo, H. Immunohistochemical diagnosis of methylthioadenosine phosphorylase (MTAP) deficiency in non-small cell lung carcinoma (2008), Lung Cancer, 63, 39-44.
[Gutierrez 2009] Gutierrez, J.A.; Crowder, T.; Rinaldo-Matthis, A.; Ho, M.C.; Almo, S.C.; Schramm, V.L. Transition state analogs of 5'-methylthioadenosine nucleosidase disrupt quorum sensing (2009), Nat. Chem. Biol., 5, 251-257.
[Oh 2008] Oh, S.I.; Park, J.; Yoon, S.; Kim, Y.; Park, S.; Ryu, M.; Nam, M.J.; Ok, S.H.; Kim, J.K.; Shin, J.S.; Kim, K.N. The Arabidopsis calcium sensor calcineurin B-like 3 inhibits the 5'-methylthioadenosine nucleosidase in a calcium-dependent manner (2008), Plant Physiol., 148, 1883-1896.
[Park 2009] Park, E.Y.; Choi, W.S.; Oh, S.I.; Kim, K.N.; Shin, J.S.; Song, H.K. Biochemical and structural characterization of 5-methylthioadenosine nucleosidases from Arabidopsis thaliana (2009), Biochem. Biophys. Res. Commun., 381, 619-624.
[Kadariya 2009] Kadariya, Y.; Yin, B.; Tang, B.; Shinton, S.A.; Quinlivan, E.P.; Hua, X.; Klein-Szanto, A.; Al-Saleem, T.I.; Bassing, C.H.; Hardy, R.R.; Kruger, W.D. Mice heterozygous for germ-line mutations in methylthioadenosine phosphorylase (MTAP) die prematurely of T-cell lymphoma (2009), Cancer Res., 69, 5961-5969.
[Sommer 2010] Sommer, J.; Itani, D.M.; Homlar, K.C.; Keedy, V.L.; Halpern, J.L.; Holt, G.E.; Schwartz, H.S.; Coffin, C.M.; Kelley, M.J.; Cates, J.M. Methylthioadenosine phosphorylase and activated insulin-like growth factor-1 receptor/insulin receptor: potential therapeutic targets in chordoma (2010), J. Pathol., 220, 608-617.
[Lubin 2009] Lubin, M.; Lubin, A. Selective killing of tumors deficient in methylthioadenosine phosphorylase: a novel strategy (2009), PLoS ONE, 4, e5735.
[Zhang 2006] Zhang, Y.; Porcelli, M.; Cacciapuoti, G.; Ealick, S.E. The crystal structure of 5-deoxy-5-methylthioadenosine phosphorylase II from Sulfolobus solfataricus, a thermophilic enzyme stabilized by intramolecular disulfide bonds (2006), J. Mol. Biol., 357, 252-262.
[Zhang 2012] Zhang, Y.; Zwart, P.H.; Ealick, S.E. A corrected space group for Sulfolobus sulfataricus 5'-deoxy-5'-methylthioadenosine phosphorylase II (2012), Acta Crystallogr. Sect. D, 68, 249-252.
[Cacciapuoti 2012] Cacciapuoti, G.; Fuccio, F.; Petraccone, L.; Del Vecchio, P.; Porcelli, M. Role of disulfide bonds in conformational stability and folding of 5-deoxy-5-methylthioadenosine phosphorylase II from the hyperthermophilic archaeon Sulfolobus solfataricus (2012), Biochim. Biophys. Acta, 1824, 1136-1143.
[Buckoreelall 2012] Buckoreelall, K.; Sun, Y.; Hobrath, J.V.; Wilson, L.; Parker, W.B. Identification of Rv0535 as methylthioadenosine phosphorylase from Mycobacterium tuberculosis (2012), Tuberculosis, 92, 139-147.
[Kang 2014] Kang, X.; Zhao, Y.; Jiang, D.; Li, X.; Wang, X.; Wu, Y.; Chen, Z.; Zhang, X.C. Crystal structure and biochemical studies of Brucella melitensis 5-methylthioadenosine/S-adenosylhomocysteine nucleosidase (2014), Biochem. Biophys. Res. Commun., 446, 965-970.
[Bagarolo 2015] Bagarolo, M.L.; Porcelli, M.; Martino, E.; Feller, G.; Cacciapuoti, G. Multiple disulfide bridges modulate conformational stability and flexibility in hyperthermophilic archaeal purine nucleoside phosphorylase (2015), Biochim. Biophys. Acta, 1854, 1458-1465.
[Guan 2013] Guan, R.; Tyler, P.C.; Evans, G.B.; Schramm, V.L. Thermodynamic analysis of transition-state features in picomolar inhibitors of human 5'-methylthioadenosine phosphorylase (2013), Biochemistry, 52, 8313-8322.
[Lv 2013] Lv, X.; Zhang, Y.; Rao, S.; Su, D.; Feng, D.; Wang, M.; Li, X.; Li, D.; Guo, H.; Zuo, X.; Xia, M.; Ouyang, H.; Ling, W.; Qiu, J. Association between rs10118757(A/G) in methylthioadenosine phosphorylase gene and coronary artery disease in Chinese Hans (2013), Gene, 526, 344-346.
[Vodnala 2016] Vodnala, M.; Ranjbarian, F.; Pavlova, A.; de Koning, H.P.; Hofer, A. Trypanosoma brucei methylthioadenosine phosphorylase protects the parasite from the antitrypanosomal effect of deoxyadenosine: implications for the pharmacology of adenosine antimetabolites (2016), J. Biol. Chem., 291, 11717-11726.
[Bistulfi 2016] Bistulfi, G.; Affronti, H.C.; Foster, B.A.; Karasik, E.; Gillard, B.; Morrison, C.; Mohler, J.; Phillips, J.G.; Smiraglia, D.J. The essential role of methylthioadenosine phosphorylase in prostate cancer (2016), Oncotarget, 7, 14380-14393.
[Becker 2015] Becker, A.P.; Scapulatempo-Neto, C.; Menezes, W.P.; Clara, C.; Machado, H.R.; Oliveira, R.S.; Neder, L.; Reis, R.M. Expression of methylthioadenosine phosphorylase (MTAP) in pilocytic astrocytomas (2015), Pathobiology, 82, 84-89.
[Bartasun 2013] Bartasun, P.; Cieslinski, H.; Bujacz, A.; Wierzbicka-Wos, A.; Kur, J. A study on the interaction of rhodamine B with methylthioadenosine phosphorylase protein sourced from an antarctic soil metagenomic library (2013), PLoS ONE, 8, e55697.
[Czech 2013] Czech, B.; Dettmer, K.; Valletta, D.; Saugspier, M.; Koch, A.; Stevens, A.P.; Thasler, W.E.; Mueller, M.; Oefner, P.J.; Bosserhoff, A.K.; Hellerbrand, C. Expression and function of methylthioadenosine phosphorylase in chronic liver disease (2013), PLoS ONE, 8, e80703.
[Firestone 2017] Firestone, R.S.; Cameron, S.A.; Karp, J.M.; Arcus, V.L.; Schramm, V.L. Heat capacity changes for transition-state analogue binding and catalysis with human 5'-methylthioadenosine phosphorylase (2017), ACS Chem. Biol., 12, 464-473 .
[Abid 2017] Abid, H.; Harigua-Souiai, E.; Mejri, T.; Barhoumi, M.; Guizani, I. Leishmania infantum 5'-methylthioadenosine phosphorylase presents relevant structural divergence to constitute a potential drug target (2017), BMC Struct. Biol., 17, 9-9 .
[Torini 2016] Torini, J.R.; Brandao-Neto, J.; DeMarco, R.; Pereira, H.D. Crystal structure of Schistosoma mansoni adenosine phosphorylase/5'-methylthioadenosine phosphorylase and its importance on adenosine salvage pathway (2016), PLoS Negl. Trop. Dis., 10, e0005178 .
[Amano 2022] Amano, Y.; Matsubara, D.; Kihara, A.; Nishino, H.; Mori, Y.; Niki, T. Expression and localisation of methylthioadenosine phosphorylase (MTAP) in oral squamous cell carcinoma and their significance in epithelial-to-mesenchymal transition (2022), Pathology, 54, 294-301.